# cullin 4
KEGG ortholog K10609
Symbol: CUL4

[Pathways]
* Nucleotide excision repair (map03420)
* Ubiquitin mediated proteolysis (map04120)
* Human immunodeficiency virus 1 infection (map05170)

[Diseases]
* X-linked syndromic intellectual developmental disorder (H00658)

[Functional classification]
* KEGG Orthology (KO) > Brite Hierarchies > Protein families: genetic information processing > Ubiquitin system
* KEGG Orthology (KO) > Brite Hierarchies > Protein families: genetic information processing > DNA repair and recombination proteins
* KEGG Orthology (KO) > Brite Hierarchies > Protein families: signaling and cellular processes > Exosome
* Ubiquitin system > Ubiquitin ligases (E3) > Multi subunit type E3 > Cul4 complex > Cullin
* DNA repair and recombination proteins > Eukaryotic type > SSBR (single strand breaks repair) > NER (nucleotide excision repair) > GGR (global genome repair) factors > Cul4-DDB2 complex
* DNA repair and recombination proteins > Eukaryotic type > SSBR (single strand breaks repair) > NER (nucleotide excision repair) > TCR (transcription coupled repair) factors > Cul4-CSA complex
* Exosome > Exosomal proteins > Exosomal proteins of other body fluids (saliva and urine)

[Genes in model organisms]
* Homo sapiens (human): CUL4B, CUL4A
* Mus musculus (house mouse): Cul4b, Cul4a
* Drosophila melanogaster (fruit fly): Cul4
* Caenorhabditis elegans (nematode): cul-4
* Arabidopsis thaliana (thale cress): AT3G46910, AT4G12100, CUL4
* Rattus norvegicus (rat): Cul4b, Cul4a
* Danio rerio (zebrafish): cul4a, cul4b
* Schizosaccharomyces pombe (fission yeast): cul4
* Oryza sativa japonica (Japanese rice): 4334354

[References]
* Chen LC et al. The human homologue for the Caenorhabditis elegans cul-4 gene is amplified and overexpressed in primary breast cancers. Cancer Res 58:3677-83 (1998) PMID:9721878
* Wang H et al. Histone H3 and H4 ubiquitylation by the CUL4-DDB-ROC1 ubiquitin ligase facilitates cellular response to DNA damage. Mol Cell 22:383-94 (2006) doi:10.1016/j.molcel.2006.03.035
* Guerrero-Santoro J et al. The cullin 4B-based UV-damaged DNA-binding protein ligase binds to UV-damaged chromatin and ubiquitinates histone H2A. Cancer Res 68:5014-22 (2008) doi:10.1158/0008-5472.CAN-07-6162
